Organism: Homo sapiens
Source: UniProt tissue, tissue

Members (6):
ADAMDEC1, CD163L1, CD300LF, FCGR2B, GPR61, ZC3H12A

Category: Monocyte